One subsystem of Ankrah2021 - Genome scale metabolic model of Drosophila gut microbe Acetobacter fabarum (BioModels MODEL2002040002), a genome-scale metabolic model of Acetobacter fabarum: 2 reactions and 2 genes.

1. Sulfate adenylyltransferase, EC 2.7.7.4
   ATP + H+ + Sulfate -> Adenosine 5'-phosphosulfate + Diphosphate  (cytoplasm)
   Genes: HK20_01290 or HK20_01295

2. Adenylyl-sulfate kinase, EC 2.7.1.25
   Adenosine 5'-phosphosulfate + ATP -> ADP + H+ + 3'-Phosphoadenylyl sulfate  (cytoplasm)
   Genes: HK20_01295

Genes: HK20_01290, HK20_01295

Subsystem: Sulfate assimilation